MNXR206708: reaction in the MetaNetX namespace

Reaction: 12,13-Epoxy-9-hydroxy-10-octadecenoate (MNXM1369119) = 9,10-12,13-Diepoxyoctadecanoate (MNXM15096)
Mass and charge balanced.

The same reaction in each source database:
- VMH RE3410C: 9,10-12,13-diepoxy-octadecanoate => h + 12,13-epoxy-9-alkoxy-10E-octadecenoate
